MNXR123484: 3-oxo-C86-trans-methoxy-mycolate reductase

Reaction: a C86-trans-methoxy-mycolate-[pks13] (MNXM10861) + Acceptor (MNXM8975) = a reduced two electron carrier (MNXM36) + a 3-oxo-C86-trans-methoxy-mycolate-[pks13] (MNXM725956)
Not balanced or not checked.
Compounds:
- a C86-trans-methoxy-mycolate-[pks13] (MNXM10861; metacycM:C86-trans-methoxy-mycolate-pks13), C86H169O3*, charge 0, SMILES [*]C(=O)C(CCCCCCCCCCCCCCCCCCCCCCCCCC)[C@H](O)CCCCCCCCCCCCCCCC1CC1C(C)CCCCCCCCCCCCCCCC(OC)C(C)CCCCCCCCCCCCCCCCCC
- Acceptor (MNXM8975; keggC:C00028)
- a reduced two electron carrier (MNXM36; metacycM:Donor-H2), H4*, charge 0, SMILES [H][*]([H])([H])[H]
- a 3-oxo-C86-trans-methoxy-mycolate-[pks13] (MNXM725956; metacycM:3-oxo-C86-trans-methoxy-mycolate-pks13), C86H167O3*, charge 0, SMILES [*]C(=O)C(CCCCCCCCCCCCCCCCCCCCCCCCCC)C(=O)CCCCCCCCCCCCCCCC1CC1C(C)CCCCCCCCCCCCCCCC(OC)C(C)CCCCCCCCCCCCCCCCCC
EC numbers: 1.1

The same reaction in each source database:
- MetaCyc RXN1G-1528 (3-oxo-C86-trans-methoxy-mycolate reductase): a C86-trans-methoxy-mycolate-[pks13] + an oxidized electron carrier <= a 3-oxo-C86-trans-methoxy-mycolate-[pks13] + a reduced two electron carrier
